Organism: Mycolicibacterium paratuberculosis (strain ATCC BAA-968 / K-10) (Mycobacterium paratuberculosis)

Sub-pathway: dimethylallyl diphosphate from (2E)-4-hydroxy-3-methylbutenyl diphosphate
Step 1 of 1: 4-hydroxy-3-methylbut-2-enyl diphosphate reductase, gene ispH (MAP_2684c), UniProt Q73WH6, EC 1.17.7.4
  isopentenyl diphosphate + 2 oxidized [2Fe-2S]-[ferredoxin] + H2O = (2E)-4-hydroxy-3-methylbut-2-enyl diphosphate + 2 reduced [2Fe-2S]-[ferredoxin] + 2 H(+) [RHEA:24488]
  dimethylallyl diphosphate + 2 oxidized [2Fe-2S]-[ferredoxin] + H2O = (2E)-4-hydroxy-3-methylbut-2-enyl diphosphate + 2 reduced [2Fe-2S]-[ferredoxin] + 2 H(+) [RHEA:24825]
  Cofactors: [4Fe-4S] cluster
  Function: Catalyzes the conversion of 1-hydroxy-2-methyl-2-(E)-butenyl 4-diphosphate (HMBPP) into a mixture of isopentenyl diphosphate (IPP) and dimethylallyl diphosphate (DMAPP). Acts in the terminal step of the DOXP/MEP pathway for isoprenoid precursor biosynthesis.
  Evidence for the pathway: by sequence model

Pathway: dimethylallyl diphosphate biosynthesis (isoprenoid biosynthesis) in Mycolicibacterium paratuberculosis (strain ATCC BAA-968 / K-10) (Mycobacterium paratuberculosis).
